Vmn2r74 (MGI:MGI:3643877)
GO-CAM causal activity model. Organism: Mus musculus.

Annotated activities:
- Vmn2r74 acts causally upstream of or within hematopoietic progenitor cell differentiation [mutant phenotype: PMID 24029230]